Norflurane (USAN/INN)
KEGG drug D05208

Properties
Formula: C2H2F4
Exact mass: 102.0093
Mol weight: 102.03

Efficacy
Anesthetic (inhalation)

Interactions
DDI search

Class
Neuropsychiatric agent
DG02030  Anesthetics
DG02027  General anesthetics
DG02028  Inhalational anaesthetics
DG01994  Halogenated hydrocarbons

Classification
Drug groups > Neuropsychiatric agent > DG02030  Anesthetics > DG02027  General anesthetics > DG02028  Inhalational anaesthetics > DG01994  Halogenated hydrocarbons

Cross-references
CAS: 811-97-2
PubChem: 47206927
LigandBox: D05208
J-GLOBAL: J7.107B
